Type: protein
Organism: Homo sapiens

Curated causal relations that act on it:
- TFAP2B (Transcription factor AP-2-beta) increases the expression of [this protein] by transcriptional regulation (indirect).
  Evidence (PMID 15743775; Homo sapiens, TE-671 cell): Deletion and mutation of the AP-2 element at -98 in the L-PGDS gene promoter result in a drastic decrease in the reporter activity (Figs. 1 and 2). Results from the EMSA and ChIP assay demonstrated that AP-2β bound to the AP-2 element both in vitro and in TE671 cells
- HES1 (Transcription factor HES-1) represses the expression of [this protein] by transcriptional regulation (indirect).
  Evidence (PMID 15743775; Homo sapiens, TE-671 cell): knock-down of Hes-1 mRNA by RNA interference significantly enhanced the L-PGDS mRNA level, indicating that the L-PGDS gene expression is repressed by the Notch-Hes signaling.

Regulated entity: PTGDS
Identifier: P41222
Protein name: Prostaglandin-H2 D-isomerase